# actin-like protein 6B
KEGG ortholog K11652
Symbol: ACTL6B

Pathways:
ATP-dependent chromatin remodeling (map03082)
Thermogenesis (map04714)
Hepatocellular carcinoma (map05225)

Diseases:
Early infantile epileptic encephalopathy (H00606)
Syndromic intellectual developmental disorder (H02463)

Functional classification:
KEGG Orthology (KO) > Brite Hierarchies > Protein families: genetic information processing > Transcription machinery
KEGG Orthology (KO) > Brite Hierarchies > Protein families: genetic information processing > Chromosome and associated proteins
Transcription machinery > Eukaryotic type > RNA polymerase II system > Coactivators > BAF/PBAF complex
Chromosome and associated proteins > Eukaryotic type > Chromatin remodeling factors > BAF complex
Chromosome and associated proteins > Eukaryotic type > Chromatin remodeling factors > PBAF complex
Chromosome and associated proteins > Eukaryotic type > Chromatin remodeling factors > GBAF(ncBAF) complex

Genes in model organisms:
Homo sapiens (human): ACTL6B
Mus musculus (house mouse): Actl6b
Drosophila melanogaster (fruit fly): Bap55
Caenorhabditis elegans (nematode): swsn-6
Rattus norvegicus (rat): Actl6b
Danio rerio (zebrafish): actl6b

References:
Olave I et al. Identification of a polymorphic, neuron-specific chromatin remodeling complex. Genes Dev 16:2509-17 (2002) doi:10.1101/gad.992102
